Relations of Homo sapiens LINC01233 in Comparative Toxicogenomics Database, through Pathway Commons

LINC01233 is affected by propanal [PMID 26079696].